# ATP-binding cassette, subfamily B, multidrug efflux pump
KEGG ortholog K18888
Symbol: efrB, efrF

[Pathways]
ABC transporters (map02010)

[Functional classification]
KEGG Orthology (KO) > Brite Hierarchies > Protein families: signaling and cellular processes > Transporters
Transporters > ABC transporters, eukaryotic type > ABCB (MDR/TAP) subfamily > ABCB-BAC subgroup

[Genes in model organisms]
Bacillus subtilis subsp. subtilis 168: yfiC

[Cross-references]
COG: COG1132
TC: 3.A.1.135

[References]
Lee EW et al. EfrAB, an ABC multidrug efflux pump in Enterococcus faecalis. Antimicrob Agents Chemother 47:3733-8 (2003) doi:10.1128/AAC.47.12.3733-3738.2003
